# BRCA1-B complex
Type: complex
Organism: Homo sapiens
Identifier: SIGNOR-C298
Members: tetra-mu3-sulfido-tetrairon, TOPBP1, BRIP1, BRCA1-BARD1 complex

Targets:
- BRCA1-B complex (complex) up-regulates G1/S_transition_checkpoint (phenotype) (indirect). PMID 25400280
- BRCA1-B complex (complex) up-regulates the activity of ATR by binding. PMID 16530042